Epigenetics in Tuberculosis: Immunomodulation of Host Immune Response
Epigenetics in Tuberculosis: Immunomodulation of Host Immune Response. Avinash Khadela, et al. Vaccines (Basel). 2022 Oct;10(10):1740. PMC9611989, F3

Induction of DNA-methylation by Mtb and its subsequent effect on the host immunity. Abbreviations: TF: Transcription factor, DNA: Deoxy ribonucleic acid, Me: Methylation, IL: Interleukin, RAS: Rat sarcoma virus, HIF: Hypoxia inducible factor, WNT: Wingless-related integration site, VD: Vitamin D, PPP: Pentose phosphate pathway.
